Text mining of the figure suggests these Homo sapiens genes: FAS, TNF, TNFSF13, HSPA9, TRAF2, CRADD, DAXX, DEDD, DAPK3, RIPK2, HDAC7, FAF1, FAF2

Caption: Schematic representation of TNF/Fas/TRAIL signaling pathway. By analyzing our proteomics data, antibody microarray data, and our previously published binding protein data (), a number of signaling pathways were identified, and the TNF/Fas/TRAIL signaling pathway is highlighted here. DEDD: Death effector domain-containing protein; DAXX: Death domain-associated protein 6.
Paper: Studies of Phosphoproteomic Changes Induced by Nucleophosmin-Anaplastic Lymphoma Kinase (ALK) Highlight Deregulation of Tumor Necrosis Factor (TNF)/Fas/TNF-related Apoptosis-induced Ligand Signaling Pathway in ALK-positive Anaplastic Large Cell Lymphoma. Fang Wu, et al. Mol Cell Proteomics. 2010 Jul;9(7):1616-1632. PMC2938097, Fig. 6
Pathway figure: TNF/Fas/TRAIL signaling pathway
